UMP biosynthesis via de novo pathway in Rhodospirillum rubrum (strain ATCC 11170 / ATH 1.1.1 / DSM 467 / LMG 4362 / NCIMB 8255 / S1)

Class: Pyrimidine metabolism

Sub-pathway: (S)-dihydroorotate from bicarbonate
Step 2 of 3: Aspartate carbamoyltransferase catalytic subunit, gene pyrB (Rru_A3190), UniProt Q2RPG0, EC 2.1.3.2
  carbamoyl phosphate + L-aspartate = N-carbamoyl-L-aspartate + phosphate + H(+) [RHEA:20013]
  Function: Catalyzes the condensation of carbamoyl phosphate and aspartate to form carbamoyl aspartate and inorganic phosphate, the committed step in the de novo pyrimidine nucleotide biosynthesis pathway.
  Evidence for the pathway: by sequence model

Sub-pathway: orotate from (S)-dihydroorotate (quinone route)
Step 1 of 1: Dihydroorotate dehydrogenase (quinone), gene pyrD (Rru_A0514), UniProt Q2RX27, EC 1.3.5.2
  (S)-dihydroorotate + a quinone = orotate + a quinol [RHEA:30187]
  Cofactors: FMN
  Location: Cell membrane; Peripheral membrane protein
  Function: Catalyzes the conversion of dihydroorotate to orotate with quinone as electron acceptor.
  Evidence for the pathway: by sequence model

Sub-pathway: UMP from orotate
Step 2 of 2: Orotidine 5'-phosphate decarboxylase, gene pyrF (Rru_A3424), UniProt Q2RNS7, EC 4.1.1.23
  orotidine 5'-phosphate + H(+) = UMP + CO2 [RHEA:11596]
  Evidence for the pathway: by sequence model
